N1x-N5x:*-*:C8y+C8y-C8y+C8y; N1x-N5x:*-*:C8y+C8y-C8y+C8y
KEGG reaction class RC02502 (atom-type changes at the reaction centre, the different atoms and the matched atoms)

Substrate-product pairs:
  Methanophenazine / Dihydromethanophenazine
  Phenazine-1,6-dicarboxylic acid / 5,10-Dihydrophenazine-1,6-dicarboxylate
  5,10-Dihydrophenazine-1-carboxylate / Phenazine-1-carboxylate
  5,10-Dihydrophenazine / Phenazine

Reactions:
  Methanophenazine + Hydrogen <=> Dihydromethanophenazine (R09095)
  5,10-Dihydrophenazine + Oxygen <=> Phenazine + Hydrogen peroxide (R11573)
  5,10-Dihydrophenazine-1,6-dicarboxylate + Oxygen <=> Phenazine-1,6-dicarboxylic acid + Hydrogen peroxide (R11575)
  5,10-Dihydrophenazine-1-carboxylate + Oxygen <=> Phenazine-1-carboxylate + Hydrogen peroxide (R11577)

Pathways:
  Phenazine biosynthesis (rn00405)
  Metabolic pathways (rn01100)
  Biosynthesis of secondary metabolites (rn01110)

Orthologs:
  methanophenazine hydrogenase, large subunit [EC:1.12.98.3] (K14068)
  methanophenazine hydrogenase, cytochrome b subunit [EC:1.12.98.3] (K14069)
  methanophenazine hydrogenase [EC:1.12.98.3] (K14070)
